MNXR179887: Cytoplasm2glycosome,13dpg

Reaction: (2R)-3-phospho-glyceroyl phosphate (MNXM1364464) [side 1] = (2R)-3-phospho-glyceroyl phosphate (MNXM1364464) [side 2]
Mass and charge balanced. Transport between compartments.
Compounds:
- (2R)-3-phospho-glyceroyl phosphate (MNXM1364464; chebi:57604), C3H4O10P2, charge -4, SMILES O=C(OP(=O)([O-])[O-])[C@H](O)COP(=O)([O-])[O-]

The same reaction in each source database:
- BiGG 13DPGtg (Cytoplasm2glycosome,13dpg): 3-Phospho-D-glyceroyl phosphate [cytosol] = 3-Phospho-D-glyceroyl phosphate [peroxisome]
- ModelSEED rxn31558 (R_Intracellular_3_Phospho_D_glyceroyl_phosphate__transport_between_cytosol_and_plastid; R_Intracellular_3_Phospho_D_glyceroyl_phosphate_transport; R_cpTrasport_C00236): 1,3-Bisphospho-D-glycerate [inside] = 1,3-Bisphospho-D-glycerate [outside]
